Relations of Homo sapiens ELF3-AS1 in Comparative Toxicogenomics Database, through Pathway Commons

ELF3-AS1 is affected by S-(1,2-dichlorovinyl)-L-cysteine [PMID 35811015]; lipopolysaccharide [PMID 35811015].